MNXR151375: reaction in the MetaNetX namespace

Reaction: tetradecanoyl-CoA + a soluble [acyl-carrier protein] = CoA + O-(S-tetradecanoylpantetheine-4'-phosphoryl)-L-serine residue
Mass and charge balanced.
Compounds:
- tetradecanoyl-CoA (MNXM1104283; chebi:57385), C35H58N7O17P3S, charge -4, SMILES CCCCCCCCCCCCCC(=O)SCCNC(=O)CCNC(=O)[C@H](O)C(C)(C)COP(=O)([O-])OP(=O)([O-])OC[C@H]1O[C@@H](N2C=NC3=C2N=CN=C3N)[C@H](O)[C@@H]1OP(=O)([O-])[O-]
- a soluble [acyl-carrier protein] (MNXM740695; metacycM:ACP), C14H25N3O8PS*2, charge -1, SMILES [*]N[C@@H](COP(=O)([O-])OCC(C)(C)[C@@H](O)C(=O)NCCC(=O)NCCS)C([*])=O
- CoA (MNXM727276; chebi:57287), C21H32N7O16P3S, charge -4, SMILES CC(C)(COP(=O)([O-])OP(=O)([O-])OC[C@H]1O[C@@H](N2C=NC3=C2N=CN=C3N)[C@H](O)[C@@H]1OP(=O)([O-])[O-])[C@@H](O)C(=O)NCCC(=O)NCCS
- O-(S-tetradecanoylpantetheine-4'-phosphoryl)-L-serine residue (MNXM728549; chebi:78477), C28H51N3O9PS*2, charge -1, SMILES [*]N[C@@H](COP(=O)([O-])OCC(C)(C)[C@@H](O)C(=O)NCCC(=O)NCCSC(=O)CCCCCCCCCCCCC)C([*])=O
EC numbers: 2.3.1

The same reaction in each source database:
- MetaCyc RXN3O-8214: coenzyme A + a myristoyl-[acp] = a soluble [acyl-carrier protein] + myristoyl-CoA
